A glycan

Properties
* Mass: 342.3
* Composition: (Fruf)1 (Glc)1

Name of this glycan: Palatinose
KEGG glycan G01241
Also called: (Fruf)1 (Glc)1

Comment
* Same as: C01742
